Relations of Homo sapiens UCA1-AS1 in Comparative Toxicogenomics Database, through Pathway Commons

UCA1-AS1 is affected by sodium arsenite [PMID 34032870].